A KEGG ortholog group

Reactions catalysed:
- Copal-8-ol diphosphate + H2O <=> Sclareol + Diphosphate (R10241)

Pathways:
- Diterpenoid biosynthesis (map00904)
- Biosynthesis of secondary metabolites (map01110)

Functional classification:
- Enzymes > 4. Lyases > 4.2  Carbon-oxygen lyases > 4.2.3  Acting on phosphates > 4.2.3.141  this ortholog

Name of this ortholog: sclareol synthase
KEGG ortholog K20519
Symbol: SS
EC: 4.2.3.141

References:
- Caniard A et al. Discovery and functional characterization of two diterpene synthases for sclareol biosynthesis in Salvia sclarea (L.) and their relevance for perfume manufacture. BMC Plant Biol 12:119 (2012) doi:10.1186/1471-2229-12-119
